Functional roles, each with the reactions it catalyses.

(2E,6E)-farnesyl diphosphate synthase (EC 2.5.1.10)
  Isopentenyldiphosphate + DMAPP => PPi + Geranyldiphosphate (rxn01213)
  Isopentenyldiphosphate + Geranyldiphosphate => PPi + Farnesyldiphosphate (rxn01466)
Geranylgeranyl diphosphate synthase (EC 2.5.1.29)
  Isopentenyldiphosphate + DMAPP => PPi + Geranyldiphosphate (rxn01213)
  Isopentenyldiphosphate + Geranyldiphosphate => PPi + Farnesyldiphosphate (rxn01466)
  Isopentenyldiphosphate + Farnesyldiphosphate => PPi + Geranylgeranyl diphosphate (rxn01486)
Phytoene synthase (EC 2.5.1.32)
  2 Geranylgeranyl diphosphate => PPi + Prephytoene diphosphate (rxn01489)
  Prephytoene diphosphate <=> PPi + 15-cis-Phytoene (rxn02945)
  Prephytoene diphosphate <=> PPi + Phytoene (rxn05031)
Dehydrosqualene synthase (EC 2.5.1.-)
  2 Farnesyldiphosphate => 2 PPi + Dehydrosqualene (rxn11684)

These steps belong to the SEED subsystem Carotenoids.
Class: Fatty Acids, Lipids, and Isoprenoids > Isoprenoids